Regulog: BH1250 - Bacillales
Species: Bacillales
Database: RegPrecise 3
Biological process: Sugar utilization
Regulator family: LacI
Regulator type: Transcription factor
Regulation mode: repressor
Genomes: Bacillus clausii KSM-K16 (6 genes); Bacillus cereus ATCC 14579 (2 genes); Bacillus halodurans C-125 (8 genes); Anoxybacillus flavithermus WK1 (5 genes)
Most common sites: AAATGAGAACGTTTTCAATA, ATATGAGATCGATCTCAGAG, TTATGCAAACGTTTTCTTTG, AAAATAAAACGTTTTCATAT, TTAAGAAAACGTTTTCATGC, TTACGTAAACGTTTTCGTTA

Regulated gene orthologs, most conserved first:
- BH1250 (Predicted sugar utilization transcriptional regulator, LacI family): 4 of 4 genomes (ABC1572, BC1083, BH1250, Aflv_2275)
- BH2903 (Oligo-1,6-glucosidase (EC 3.2.1.10)): 3 of 4 genomes (BC4015, BH2903, Aflv_2271)
- BH1247 (Conserved hypothetical protein): 2 of 4 genomes (ABC1573, BH1247)
- BH1249 (Inosose isomerase (EC 5.3.99.-)): 2 of 4 genomes (ABC0795, BH1249)
- BH1248 (Myo-inositol 2-dehydrogenase 1 (EC 1.1.1.18)): 2 of 4 genomes (ABC0796, BH1248)
- BH1244 (Predicted sugar ABC transporter, substrate-binding protein): 2 of 4 genomes (BH1244, Aflv_2274)
- BH1245 (Predicted sugar ABC transporter, permease protein 1): 2 of 4 genomes (BH1245, Aflv_2273)
- BH1246 (Predicted sugar ABC transporter, permease protein 2): 2 of 4 genomes (BH1246, Aflv_2272)
- ABC1574 (Myo-inositol 2-dehydrogenase 1 (EC 1.1.1.18)): 1 of 4 genomes (ABC1574)
- ABC0797 (Inosose dehydratase (EC 4.2.1.44)): 1 of 4 genomes (ABC0797)
